MNXR206195: reaction in the MetaNetX namespace

Reaction: 1-O-octadecyl-sn-glycero-3-phosphocholine (MNXM1106897) + acetate (MNXM26) = PC(18:1(9Z)e/2:0) (MNXM1370805) + H2O (WATER)
Not balanced or not checked.
Compounds:
- 1-O-octadecyl-sn-glycero-3-phosphocholine (MNXM1106897; chebi:75216), C26H56NO6P, charge 0, SMILES CCCCCCCCCCCCCCCCCCOC[C@@H](O)COP(=O)([O-])OCC[N+](C)(C)C
- acetate (MNXM26; chebi:30089), C2H3O2, charge -1, SMILES CC(=O)[O-]
- PC(18:1(9Z)e/2:0) (MNXM1370805; chebi:177262), C28H56NO7P, charge 0, SMILES CCCCCCCC/C=C\CCCCCCCCOC[C@H](COP(=O)([O-])OCC[N+](C)(C)C)OC(C)=O
- H2O (WATER; mnx:WATER), H2O, charge 0, SMILES [H]O[H]

The same reaction in each source database:
- VMH PAFH: Water + 1-alkyl 2-acteylglycerol 3-phosphocholine => h + Acetate + 1-alkyl 2-lysoglycerol 3-phosphocholine
- VMH PAFHe: Water + 1-alkyl 2-acteylglycerol 3-phosphocholine => h + Acetate + 1-alkyl 2-lysoglycerol 3-phosphocholine
